Pathway figure: Mechanism of action of androgen deprivation therapy (ADT) and approved systemic therapies
Paper: Metastatic Hormone-Sensitive Prostate Cancer (mHSPC): Advances and Treatment Strategies in the First-Line Setting. Kenrick Ng, et al. Oncol Ther. 2020 Dec;8(2):209-230. PMC7683690, Fig. 1
Candidate Homo sapiens genes, from OCR of the figure and alias matching: GNRH1, CGA, LHB, POMC, AR

Caption: a Mechanism of action of androgen deprivation therapy (ADT) and approved systemic therapies. The testes produce 90–95% of the total circulating testosterone, while the adrenal glands produce the remainder of the circulating androgens. Androgens, usually dihydrotestosterone (DHT), bind to the androgen receptor (AR), dissociating chaperone proteins. Ligand-bound AR molecules dimerise and translocate to the nucleus where they bind to androgen response elements and act as transcription factors to signal downstream targets. Apart from acting as AR antagonists, second-generation antiandrogens, such as enzalutamide, apalutamide and darolutamide, also prevent the translocation of AR to the nucleus. Abiraterone acetate, as a cytochrome P450 17A1 (CYP17) and α-hydroxylase inhibitor, largely prevents androgen biosynthesis. The detailed sites of action of abiraterone are not depicted in this diagram. GnRH Gonadotropin-releasing hormone, ACTH adrenocorticotrophic hormone, LH luteinising hormone. b Conventional treatment pathway of prostate cancer. mHSPC Metastatic hormone-sensitive prostate cancer, nmCRPC non-metastatic castration-resistant prostate cancer, mCRPC metastatic castration-resistant prostate cancer. *Cabazitaxel can be given in first-line treatment of mCRPC if docetaxel is given in the hormone-sensitive setting. Dates in parenthesis indicate month of US Food and Drug Administration approval; only drugs approved since 2018 have date of approval indicated
